Pathway figure: TGFB/SMAD and non-SMAD signalling
Paper: Organ Fibrosis and Autoimmunity: The Role of Inflammation in TGFβ-Dependent EMT. Margherita Sisto, et al. Biomolecules. 2021 Feb;11(2):310. PMC7922523, F3
Automatic matches of the figure's words to Homo sapiens gene names (unchecked): TGFB1, TGFB2, TGFB3

Caption: Schematic overview of TGF-β/SMAD and non-SMAD signalling. TGF-β triggers cellular responses by binding and activating two transmembrane Ser/Thr protein kinase receptors, denominated TGF-β type I (TβR-I) and type II (TβR-II). In the canonical SMAD pathway, activation of these ligand–receptor complexes lead to the phosphorylation and activation of SMAD2/3 which, in turn, binds to cofactor SMAD4. The trimeric SMAD complex translocates into the nucleus and cooperates with other transcription molecules to regulate target gene expression. The activation of transcription factors such as Snail, Twist, or ZEB promotes the prolonged induction of EMT, repressing epithelial marker genes and activating genes linked to the mesenchymal phenotype. Feedback regulation is mediated by SMAD7 which interferes with the binding of SMAD2/3 to TGF-β receptors. In the non-SMAD pathway, TGF-β receptors activate other pathways that contribute to induce the EMT program. The RAS–RAF–MEK–ERK MAPK signalling cascade is a major non-canonical pathway activated by the TGF-β/ TGF-βRI/II complex. Once activated, ERK1 and ERK2 MAPK can facilitate EMT by increasing the expression of EMT transcription factors.
